# YdcR regulon

Organism: Laribacter hongkongensis HLHK9
Source: RegPrecise 3
Regulator type: Transcription factor
Size: 1 genes in 1 operons
Method: comparative genomics reconstruction; positions are relative to the first gene's start codon

Regulated operons:
Operon COG0348
  Site: ATCTGTTCCTATGAA-(10)-TCCTGAATCTGTCTG at -120 (score 7.9)
  COG0348 (LHK_02096): Polyferredoxin

Regulator family: GntR/MocR
Regulator locus tag: LHK_02098
Regulog: YdcR - Various betaproteobacteria
